MNXR205702: reaction in the MetaNetX namespace

Reaction: chitin [side 1] = chitin [side 2]
Mass and charge balanced. Transport between compartments.
Compounds:
- chitin (MNXM1560576; vmhM:chtn), C24H41N3O16, charge 0, SMILES CC(O)=NC1C(O)OC(CO)C(OC2OC(CO)C(OC3OC(CO)C(O)C(O)C3N=C(C)O)C(O)C2N=C(C)O)C1O

The same reaction in each source database:
- VMH HMR_8374: chitin [cytosol] => chitin [extracellular]
